Toll-like receptor (TLR) signaling pathway
Innate immunity and transplantation tolerance: the potential role of TLRs/NLRs in GVHD. Ok S. Shin, et al. Korean J Hematol. 2011 Jun;46(2):69-79. PMC3128904, F1

Toll-like receptor (TLR) signaling pathway. Toll-like receptors (TLRs), except for TLR3, use a MyD88-dependent signaling pathway to induce NF-κB activation. TLR3, (and TLR4), on the other hand, can activate MyD88-independent, TRIF-dependent pathway to induce NF-κB or type I interferon (IFN) activation. MyD88 recruits TRAF6 and members of the IRAK family, leading to the activation of the TAK1 complex. The activated TAK1 complex then activates the IKK complex, consisting of IKKα, IKKβ and NEMO (IKK-γ), which catalyze the phosphorylation of IκB proteins. IκBs are degraded by the proteasome, allowing NF-κB to translocate into the nucleus. Simultaneously, the TAK1 complex activates the MAPK pathway, which results in the phosphorylation and activation of AP-1. NF-κB and AP-1 control inflammatory responses through the induction of inflammatory cytokines. The signaling cascade triggered by TLR3 uses MyD88-independent, TRIF-dependent pathway. TRIF recruits TRAF3, which then interacts with TBK1 and IKKi. These kinases mediate phosphorylation of IRF3. Phosphorylated IRF3 dimerizes and translocates into the nucleus to regulate transcription. TRIF also interacts with TRAF6 and RIP1, which mediate NF-κB activation. Activation of the IRF3, NF-κB and MAPK pathways results in the induction of type I IFN, particularly IFN-β.

Possible Homo sapiens genes, matched automatically to the figure's text: TLR4, TLR5, TLR1, TLR2, TLR6, MYD88, TIRAP, TLR3, TLR7, TLR8, TLR9, TRAF6, TRAF3, IRAK4, TBK1, IRF7, IRF3
